alpha-linolenate metabolites biosynthesis (MetaCyc pathway; reactions matched in BKMS-react)

-  (EC 1.14.14): alpha-linolenate + dioxygen + reduced [NADPH-hemoprotein reductase] = 12,13-DiHODE + oxidized [NADPH-hemoprotein reductase]
   note: natural substrates, generic, protein
   ids: MetaCyc RXN-23467
- arachidonate 15-lipoxygenase (EC 1.13.11.33) [Homo sapiens ALOX12, ALOX15, ALOX15B; Mus musculus Alox12, Alox15]: 9(S)-HpOTre + dioxygen = 9,16-DiHpOTrE
   note: natural substrates
   ids: MetaCyc RXN-23472
- phospholipid-hydroperoxide glutathione peroxidase (EC 1.11.1.12) [Homo sapiens GPX1, GPX2, GPX4, GSTA1, GSTA2; Mus musculus Gpx1, Gpx2, Gpx4, Gsta1, Gsta2; Arabidopsis thaliana GPX1, GPX6]: 9(S)-HpOTre + glutathione = 9-HOTrE + H2O + glutathione disulfide
   note: natural substrates
   ids: MetaCyc RXN-23469
- phospholipid-hydroperoxide glutathione peroxidase (EC 1.11.1.12) [Homo sapiens GPX1, GPX2, GPX4, GSTA1, GSTA2; Mus musculus Gpx1, Gpx2, Gpx4, Gsta1, Gsta2; Arabidopsis thaliana GPX1, GPX6]: 13(S)-HpOTre + glutathione = 13(S)-HOTrE(alpha) + H2O + glutathione disulfide
   note: natural substrates
   ids: MetaCyc RXN-23471
- phospholipase A2 (EC 3.1.1.4) [Homo sapiens ABHD3, PLA2G1B, PLA2G4A, PLA2G4B, PLA2G4C, PLA2G4D, PLA2G4E, PLA2G4F, PLA2G3, PLA2G5, PLA2G2A, PLA2G2D; Mus musculus Abhd3, Pla2g1b, Pla2g4a, Pla2g4b, Pla2g4c, Pla2g4d, Pla2g4e, Pla2g4f, Pla2g3, Pla2g5, Pla2g2a, Pla2g2c; Saccharomyces cerevisiae S288C LPL1; Escherichia coli K-12 pldA; Arabidopsis thaliana PLA2-ALPHA, PLA2-BETA, PLA2-GAMMA, PLA2-DELTA]: [glycerolipid]-alpha-linolenate + H2O = alpha-linolenate + glycerolipid + H+
   note: natural substrates
   ids: MetaCyc RXN-23518
- linoleate 13S-lipoxygenase (EC 1.13.11.12) [Homo sapiens ALOX15; Mus musculus Alox15; Arabidopsis thaliana LOX2, LOX3, LOX4, LOX6]; linoleate 11-lipoxygenase (EC 1.13.11.45): alpha-linolenate + O2 = (9Z,11E,13S,15Z)-13-hydroperoxyoctadeca-9,11,15-trienoate
   note: natural substrates
   ids: KEGG R07869; MetaCyc RXN-1321; SABIO-RK 9850; BRENDA BR50226,BS186660,BS461638
- linoleate 13S-lipoxygenase (EC 1.13.11.12) [Homo sapiens ALOX15; Mus musculus Alox15; Arabidopsis thaliana LOX2, LOX3, LOX4, LOX6]; linoleate 9S-lipoxygenase (EC 1.13.11.58) [Mus musculus Alox8; Arabidopsis thaliana LOX1, LOX5]: alpha-linolenate + O2 = (9S,10E,12Z,15Z)-9-hydroperoxy-10,12,15-octadecatrienoate
   note: natural substrates
   ids: KEGG R07864; MetaCyc RXN-8497; BRENDA BS408370
Gene names in square brackets are Swiss-Prot proteins with that EC number.